One subsystem of OptFlux repository model iFF708, a genome-scale metabolic model of an organism that the file does not name: 3 reactions.

1. Hydroxyacylglutathione hydrolase, mitochondrial
   (R)-S-lactoylglutathione => (R)-lactate + glutathione  (mitochondria)

2. Lactoylglutathione lyase
   methylglyoxal + glutathione <=> (R)-S-lactoylglutathione  (cytosol)

3. Hydroxyacylglutathione hydrolase, cytoplasmic isozyme
   (R)-S-lactoylglutathione => (R)-lactate + glutathione  (cytosol)

Subsystem: Glyoxalate and dicarboxylate metabolism